Left side:
- (9Z,12Z,15Z)-octadecatrienoyl-CoA [α-linolenoyl-CoA(4−)]: CHEBI:74034; formula C39H60N7O17P3S, charge -4; SMILES CC/C=C\C/C=C\C/C=C\CCCCCCCC(=O)SCCNC(=O)CCNC(=O)[C@H](O)C(C)(C)COP(=O)([O-])OP(=O)([O-])OC[C@H]1O[C@@H](n2cnc3c(N)ncnc32)[C@H](O)[C@@H]1OP(=O)([O-])[O-]
- H2O [water]: CHEBI:15377; formula H2O, charge 0; SMILES O
Right side:
- S-(9Z,12Z,15Z-octadecatrienoyl)-4'-phosphopantetheine [S-(9Z,12Z,15Z-octadecatrienoyl)-4'-phosphopantetheine(2−)]: CHEBI:172386; formula C29H49N2O8PS, charge -2; SMILES CC/C=C\C/C=C\C/C=C\CCCCCCCC(=O)SCCNC(=O)CCNC(=O)[C@H](O)C(C)(C)COP(=O)([O-])[O-]
- adenosine 3',5'-bisphosphate [adenosine 3',5'-bismonophosphate(4−)]: CHEBI:58343; formula C10H11N5O10P2, charge -4; SMILES Nc1ncnc2c1ncn2[C@@H]1O[C@H](COP(=O)([O-])[O-])[C@@H](OP(=O)([O-])[O-])[C@H]1O
- 2 x H(+) [hydron]: CHEBI:15378; formula H, charge 1; SMILES [H+]
Reaction SMILES (left to right): CC/C=C\C/C=C\C/C=C\CCCCCCCC(=O)SCCNC(=O)CCNC(=O)[C@H](O)C(C)(C)COP(=O)([O-])OP(=O)([O-])OC[C@H]1O[C@@H](N2C=NC3=C2N=CN=C3N)[C@H](O)[C@@H]1OP(=O)([O-])[O-].[H]O[H]>>CC/C=C\C/C=C\C/C=C\CCCCCCCC(=O)SCCNC(=O)CCNC(=O)[C@H](O)C(C)(C)COP(=O)([O-])[O-].NC1=NC=NC2=C1N=CN2[C@@H]1O[C@H](COP(=O)([O-])[O-])[C@@H](OP(=O)([O-])[O-])[C@H]1O.[H+].[H+]
Status: approved, chemically balanced.

Enzymes curated in Swiss-Prot (7 proteins, 7 organisms):
- Mus musculus (Mouse): Nudt19, Acyl-coenzyme A diphosphatase NUDT19 (P11930; physiological direction left-to-right; experimental; PMID:16185196)
- Gallus gallus (Chicken): NUDT19, Acyl-coenzyme A diphosphatase NUDT19 (Q5ZL13; physiological direction left-to-right; by similarity)
- Homo sapiens (Human): NUDT19, Acyl-coenzyme A diphosphatase NUDT19 (A8MXV4; physiological direction left-to-right; by similarity)
- Mus caroli (Ryukyu mouse) (Ricefield mouse): Nudt19, Acyl-coenzyme A diphosphatase NUDT19 (Q7M0H3; physiological direction left-to-right; by similarity)
- Mus saxicola (Elliot's brown spiny mouse) (Rock-loving mouse): Nudt19, Acyl-coenzyme A diphosphatase NUDT19 (Q7M0H4; physiological direction left-to-right; by similarity)
- Rattus norvegicus (Rat): Nudt19, Acyl-coenzyme A diphosphatase NUDT19 (Q6AYD9; physiological direction left-to-right; by similarity)
- Xenopus laevis (African clawed frog): nudt19, Acyl-coenzyme A diphosphatase NUDT19 (Q5PQ50; physiological direction left-to-right; by similarity)

Literature: PMID:16185196

These participants make up RHEA:67532: (9Z,12Z,15Z)-octadecatrienoyl-CoA + H2O = S-(9Z,12Z,15Z-octadecatrienoyl)-4'-phosphopantetheine + adenosine 3',5'-bisphosphate + 2 H(+)
Gene Ontology function: GO:0010945 coenzyme A diphosphatase activity
Specific form of: an acyl-CoA + H2O = an acyl-4'-phosphopantetheine + adenosine 3',5'-bisphosphate + 2 H(+) (RHEA:50044)
